Occurrence, renal proximal tubular necrosis leads to Increased, blood uric acid concentration
Key event relationship 1156, AOP-Wiki
Upstream event: Occurrence, renal proximal tubular necrosis
Downstream event: Increased, blood uric acid concentration

Part of:
- Organic anion transporter (OAT1) inhibition leading to renal failure and mortality (AOP 138)
- Cyclooxygenase 1 (COX1) inhibition leading to renal failure and mortality (AOP 177)